Candidate Homo sapiens genes, from OCR of the figure and alias matching: NUCB2, GCGR, CD36, FAT1, G6PC1, GCG, PCK2

Caption: a, Model comparing classical ligand-induced activation of GCGRs (right) and constitutive GCGR activity controlling hepatic glucose output. In birds and Agamidae, constitutively active GCGR is highly expressed in liver, activating the Gs signalling pathway and enhancing glucose and lipid metabolism even in the absence of ligand stimulation. Red arrows show constitutive activity and dashed arrows show ligand-regulated (transient) activity. b, Proposed model for the putative role of GCGR in flight adaptation in birds. High expression of constitutively active GCGR in liver upregulates downstream glucose and lipid metabolism and energy metabolism. This is one of the potential factors that facilitated flight in birds. Cartoons created in BioRender; Quanwei, Y. (2025), https://BioRender.com/c76s860
Paper: Constitutively active glucagon receptor drives high blood glucose in birds. Chang Zhang, et al. Nature. 2025 Mar 3;641(8065). PMC12119371, F5
Pathway figure: Mechanisms regulating the glycaemic effects of constitutively active GCGR
